RNASE7 (Homo sapiens): relations recorded in Comparative Toxicogenomics Database
This database curates links between chemicals and genes. Its gene-to-gene pairs are inferred by rule, often only because both genes are linked to the same chemical, so the cited papers may not show a direct effect.

RNASE7 has its expression controlled by TGFB1 [PMID 30165855].
RNASE7 is affected by 17beta-estradiol [PMID 30165855]; 2,3,7,8-tetrachlorodibenzodioxine [PMID 23152189]; CGP 52608 [PMID 28238834]; Lactic Acid [PMID 30851411]; N(alpha)-methyl-L-tryptophan [PMID 31054353]; N-Nitrosopyrrolidine [PMID 32234424]; Resveratrol [PMID 23557933]; aflatoxin B1 [PMID 22100608, 27153756, 32234424]; arsenite(3-) [PMID 23974009]; benzo[a]pyrene [PMID 27901495, 32234424]; bis(2-chloroethyl) sulfide [PMID 25102026]; formaldehyde [PMID 20655997, 27664576]; hydroquinone [PMID 31256213]; sodium arsenite [PMID 23876855].
RNASE7 is in a complex with RORA.